# COL5A3
Organism: Homo sapiens
Protein name: Collagen alpha-3(V) chain

Receptors in cell-cell communication lists:
1. SDC3 (Syndecan-3): listed by Cellinker (via LIANA), ConnectomeDB2025, HPMR (via LIANA), LIANA consensus, LRdb, NicheNet v1, NicheNet v2, OmniPath ligrecextra, Ramilowski 2015, connectomeDB2020, iTALK; secreted ligand; inferred from the human pair; literature supported; stimulation; PMID 11751872
2. DDR1 (Epithelial discoidin domain-containing receptor 1): listed by Cellinker (via LIANA), ConnectomeDB2025, ICELLNET v2, NicheNet v2; ECM interaction: COL; PMID 16626936, 9659900
3. DDR2 (Discoidin domain-containing receptor 2): listed by Cellinker (via LIANA), ConnectomeDB2025, NicheNet v2; PMID 9659900
4. ITGA1+ITGB1: listed by CellPhoneDB (via LIANA), ICELLNET (via LIANA), LIANA consensus
5. ITGA10+ITGB1: listed by CellPhoneDB (via LIANA), ICELLNET (via LIANA), LIANA consensus
6. ITGA11+ITGB1: listed by CellPhoneDB (via LIANA), ICELLNET (via LIANA), LIANA consensus
7. ITGA2+ITGB1: listed by CellPhoneDB (via LIANA), ICELLNET (via LIANA), LIANA consensus
8. CD93 (Complement component C1q receptor): listed by Cellinker (via LIANA), NicheNet v2
9. ITGB1+ITGA1: listed by CellPhoneDB v5, ICELLNET v2; Adhesion by Collagen/Integrin; adhesion-adhesion; ECM interaction: COL; PMID 15147720, 26857815, 16988024, 21421911
10. ITGB1+ITGA10: listed by CellPhoneDB v5, ICELLNET v2; Adhesion by Collagen/Integrin; adhesion-adhesion; ECM interaction: COL; PMID 15147720, 26857815, 16988024, 21421911
11. ITGB1+ITGA11: listed by CellPhoneDB v5, ICELLNET v2; Adhesion by Collagen/Integrin; adhesion-adhesion; ECM interaction: COL; PMID 15147720, 26857815, 16988024, 21421911
12. ITGB1+ITGA2: listed by CellPhoneDB v5, ICELLNET v2; Adhesion by Collagen/Integrin; adhesion-adhesion; ECM interaction: COL; PMID 15147720, 26857815, 16988024, 21421911
13. SDC1 (Syndecan-1): listed by Cellinker (via LIANA), NicheNet v2
14. ITGA1 (Integrin alpha-1): listed by NicheNet v2
15. ITGA10 (Integrin alpha-10): listed by NicheNet v2
16. ITGA11 (Integrin alpha-11): listed by NicheNet v2
17. ITGA2 (Integrin alpha-2): listed by NicheNet v2
18. ITGB1 (Integrin beta-1): listed by NicheNet v2